YisR regulon
Bacillus licheniformis DSM 13, RegPrecise 3

Biological process: Metabolite transport
Regulator family: AraC
Regulator locus tag: BLi01178
Regulog: YisR - Bacillales
Regulator type: Transcription factor
Regulation mode: activator
Size: 1 genes in 1 operons
Method: comparative genomics reconstruction; positions are relative to the first gene's start codon

Regulated operons:
- yisQ. Site: TCAAGTCGGATTTCTCCAAG at -103 (score 6.9). Genes: yisQ (BLi01177): Na+-driven multidrug efflux pump, MATE family.
